MNXR172559: carboxynorspermidine synthase

Reaction: NADH + H(+) + propane-1,3-diamine + L-aspartate 4-semialdehyde = carboxynorspermidine + NAD(+) + H2O
Mass and charge balanced.
Compounds:
- NADH (MNXM10; chebi:57945), C21H27N7O14P2, charge -2, SMILES NC(=O)C1=CN([C@@H]2O[C@H](COP(=O)([O-])OP(=O)([O-])OC[C@H]3O[C@@H](N4C=NC5=C4N=CN=C5N)[C@H](O)[C@@H]3O)[C@@H](O)[C@H]2O)C=CC1
- H(+) (MNXM1; mnx:PROTON), H, charge 1, SMILES [H+]
- propane-1,3-diamine (MNXM350; chebi:57484), C3H12N2, charge 2, SMILES [NH3+]CCC[NH3+]
- L-aspartate 4-semialdehyde (MNXM361; chebi:537519), C4H7NO3, charge 0, SMILES [NH3+][C@@H](CC=O)C(=O)[O-]
- carboxynorspermidine (MNXM6202; chebi:65070), C7H19N3O2, charge 2, SMILES [NH3+]CCC[NH2+]CC[C@H]([NH3+])C(=O)[O-]
- NAD(+) (MNXM8; chebi:57540), C21H26N7O14P2, charge -1, SMILES NC(=O)C1=CC=C[N+]([C@@H]2O[C@H](COP(=O)([O-])OP(=O)([O-])OC[C@H]3O[C@@H](N4C=NC5=C4N=CN=C5N)[C@H](O)[C@@H]3O)[C@@H](O)[C@H]2O)=C1
- H2O (WATER; mnx:WATER), H2O, charge 0, SMILES [H]O[H]
EC numbers: 1.5.1.43 (carboxynorspermidine synthase)

The same reaction in each source database:
- SABIO-RK 14727: NADH + H+ + L-Aspartate 4-semialdehyde + 1,3-Diaminopropane = NAD+ + H2O + Carboxynorspermidine
